Organism: Homo sapiens
Source: DisGeNet, disease

Members (6):
- AGTR1, NPPA, PRDM6, PTGIS, TFAP2B, TRAF1

Category: Patent Ductus Arteriosus Familial